Saccharomyces cerevisiae S288C: enzymatic reactions outside pathways, EC 4.6

Source: YeastCyc

Reactions:
- ATP => cyclic-AMP + diphosphate (EC 4.6.1.1; ADENYLATECYC-RXN)
   enzyme: adenylate cyclase, gene not recorded (protein CPX-695)
- a ribonucleic acid + H2O => an [RNA]-3'-ribonucleoside-3'-phosphate + a 5'-hydroxy-ribonucleotide-3'-[RNA] + H+ (EC 4.6.1.19; 3.1.27.5-RXN)
   enzyme: ribonuclease T2, encoded by RNY1 (YPL123C)
